Reaction: chloride (CHEBI:17996) + hydrogen peroxide (CHEBI:16240) + alkane (CHEBI:18310) + hydron (CHEBI:15378) => 2 water (CHEBI:15377) + chloroalkane (CHEBI:23128)

Mechanism proposal 1 (rating 3 of 3): The mechanism uses the very common Ser/His/Asp triad. Histidine deprotonates serine, which initiates a nucleophilic attack on the carboxylate carbon of the substrate. The oxyanion collapses, eliminating a water molecule with concomitant deprotonation of histidine. Histidine then deprotonates the hydrogen peroxide substrate, which initiates a nucleophilic attack on the carbonyl carbon of the enzyme-substrate intermediate. The oxyanion collapses, eliminating serine with concomitant deprotonation of histidine. A chloride ion initiates a nucleophilic attack on the peroxointermediate in a substitution reaction, regenerating the carboxylic acid and producing the hypochlorous acid intermediate. The hypochlorous acid then halogenates the alkane. The peroxoacid is protected from hydrolysis by the hydrophobic environment of the active site as chloride, bromide or iodide enter the active site via a tunnel. The halogen then attacks the distil oxygen of the peroxoacid reforming the organic acid and hypohalous acid. Hypohalous acid may leave the active site and react with a range of substrates in solution. There is some evidence to support binding of some small hydrophobic substrates to the active site to aid specific halogenation. The reaction catalysed by the bacterial non-heme, metal-ion- and cofactor- independent haloperoxidases is not a true peroxidase reaction, but the perhydrolysis of an ester formed between the serine residue of the catalytic triad and the organic acid. In the presence of hydrogen peroxide this ester is perhydrolysed leading to the formation of the organic peracid which can then oxidise halide ions resulting in the formation of hypohalous acid which acts as the halogenating agent.</p
Step 1. His257 deprotonates Ser98, which initiates a nucleophilic attack upon the carboxylate carbon of the carboxylic acid cofactor.
Step 2. The oxyanion collapses, eliminating a water molecule with concomitant deprotonation of His257.
Step 3. His257 deprotonates the hydrogen peroxide substrate, initiating a nucleophilic attack on the carbonyl carbon of the intermediate in an addition reaction.
Step 4. The oxyanion collapses, eliminating the Ser98 with concomitant deprotonation of His257.
Step 5. A chloride ion initiates a nucleophilic attack upon the peroxo-intermediate in a substitution reaction, regenerating the carboxylic acid cofactor and producing the hypochlorous acid intermediate. Due to the fact that there does not seem to be a specific halide binding site, this step is most probably not catalysed by the enzyme. However, the hydrophobic environment of the active site pocket should protect the peroxoacid against hydrolysis whilst the halide is transported to the active site and may enhance the formation of the hypohalous acid product [PMID:9642069].
Step 6. The hypochlorous acid halogenates the alkane. Similarly to the previous step, the actual halogenation (which may contain multiple local minima along the reaction pathway) of the organic compound by hypohalous acid seems to be uncatalysed by the enzyme. However, it may be influenced by the size and hydrophobic environment of the active site pocket [PMID:9642069]. R represents the organic portion of the substrate to be halogenated
Chemical components: bimolecular nucleophilic addition, enzyme-substrate complex formation, native state of cofactor regenerated, intermediate terminated, overall product formed, bimolecular nucleophilic substitution, native state of enzyme regenerated, enzyme-substrate complex cleavage, unimolecular elimination by the conjugate base, intermediate collapse, dehydration, substitution (not covered by the Ingold mechanisms), overall reactant used, intermediate formation, proton transfer
References: (PMID:9642069); (PMID:7632719); (PMID:10722044)

Catalytic residues:
- Trp29 (Trp28 in PDB 1a8q chain A, CATH 3.40.50.1820), main-N: 
- Met100 (Met99 in PDB 1a7u chain A, CATH 3.40.50.1820), main-N: electrostatic stabiliser, hydrogen bond donor
- Phe33 (Phe32 in PDB 1a7u chain A, CATH 3.40.50.1820), main-N: electrostatic stabiliser, hydrogen bond donor
- Ser95 (Ser94 in PDB 1a8q chain A, CATH 3.40.50.1820): 
- Asp229 (Asp228 in PDB 1a7u chain A, CATH 3.40.50.1820): hydrogen bond acceptor, increase acidity, increase basicity
- His258 (His257 in PDB 1a7u chain A, CATH 3.40.50.1820): hydrogen bond acceptor, hydrogen bond donor, proton acceptor, proton donor
- Asp224 (Asp223 in PDB 1a8q chain A, CATH 3.40.50.1820): 
- Ser99 (Ser98 in PDB 1a7u chain A, CATH 3.40.50.1820): covalently attached, hydrogen bond acceptor, hydrogen bond donor, nucleofuge, nucleophile, proton acceptor, proton donor
- Met96 (Met95 in PDB 1a8q chain A, CATH 3.40.50.1820), main-N: 
- His253 (His252 in PDB 1a8q chain A, CATH 3.40.50.1820): 

The enzyme is chloride peroxidase (cofactor free) (EC 1.11.1.10), M-CSA entry 248. Reference protein: cpo (O31168) of Kitasatospora aureofaciens (Streptomyces aureofaciens).
Chloroperoxidase is a member of the non-haem type haloperoxidases. Haloperoxidases catalyse the halogenation of organic compounds in the presence of halide ions and peroxides such as hydrogen peroxide. They are named after the most electronegative halide they are able to oxidise. The enzyme also oxidises bromide and iodide. This entry represents the so-called cofactor free haloperoxidases that possess a Ser-His-Asp catalytic triad and require a short aliphatic acid (e.g. ethanoic acid) for activity. They belong to the alpha/beta hydrolase superfamily.
